Water
Bos taurus, Comparative Toxicogenomics Database, MeSH D014867

Interactions in context:
- AQP1 protein results in increased transport of Water (PMID 20409470)
- Mercury inhibits the reaction [AQP1 protein results in increased transport of Water] (PMID 20409470)
- 1,4-dioxane affects the reaction [CTRB1 protein binds to Water] (PMID 15882959)
- CTRB1 protein binds to Water (PMID 15882959)
